Operon: fucAO
Species: Escherichia coli K-12 MG1655
Database: RegulonDB 14.5
Location: 2931865-2933688, reverse strand
Promoter sequences: the transcription start is the capital letter

Genes in order:
1. fucA (b2800): L-fuculose-phosphate aldolase
2. fucO (b2799): L-1,2-propanediol oxidoreductase

Transcription units:
- fucO, from promoter fucOp (sigma70), start -210 from fucO, sequence ctttctgaacatgttgcgctggctctcaaaaatcgtaaggcaactttgttacaacatcatGggcttatcgcttgtgaggtg. Weak evidence, PMID 30536863.
- fucA, fucO, from promoter fucAp (sigma70), start -63 from fucA, sequence atataagcttgtgaatttctttcttgttaatcaggaagaagatggtgggtaattaaacggCtaattcaatagtgtgaaagg; activated by CRP-cyclic-AMP, FucR-L-fuculose-1-phosphate, SrsR. Strong evidence, PMID 2553671, 2661535, 38612757.
